TLR4:MD2 complex in human (TLR4:MD2 complex in human [plasma membrane])
Signalling relations curated in SPIKE. Organism: Homo sapiens.
Generated from Reactome TLR4_MD2_complex_in_human__plasma_membrane_1

- Complex with members: TLR4, LY96
- Member of: TRAM:activated TLR4 (complex)